rab18b (ZFIN:ZDB-GENE-040801-185)
Organism: Danio rerio
Type: Gene Ontology causal activity model

Annotated activities:
- rab18b acts causally upstream of or within chordate embryonic development [PMID 21473985]
- rab18b acts causally upstream of or within eye development [PMID 21473985]